A drug

Properties
Formula: C20H27NO2. HCl
Exact mass: 349.1809
Mol weight: 349.89

Efficacy
Uterorelaxant

The drug described above: Vetrabutine hydrochloride
KEGG drug D08672
Also called: Monzaldon (TN)

Cross-references
CAS: 5974-09-4
PubChem: 96025355
LigandBox: D08672
NIKKAJI: J231.206I
